yufN
Bacillus subtilis 168, DBTBS 4.1

Genes
Genes Synonyms Direction Genome position Function COG ID
yufN
+ 3239930..3241009 COG1744R

Operon evidence: Northern blotting (1.4 kb transcript)
Reference: Yoshida K, et al. (2003)

Promoters

No Data

Terminator

Terminator sequence Absolute position Position from stop codon Free energy [kcal/mol] Downstream of
ATCGCAGGGATAAGGAGGTCGAGCCCTTATCCCTTGTTTTTCTTTTATTTT
     >>>>>>>>>>         <<<<<<<<<<
3241017..3241045
8..36
-16.9
yufN
